MNXR137318: Acyl-coenzyme A oxidase

Reaction: octadecanoyl-CoA + O2 = trans-2-C18-CoA + H2O2
Not balanced or not checked.
Compounds:
- octadecanoyl-CoA (MNXM1104352; chebi:57394), C39H66N7O17P3S, charge -4, SMILES CCCCCCCCCCCCCCCCCC(=O)SCCNC(=O)CCNC(=O)[C@H](O)C(C)(C)COP(=O)([O-])OP(=O)([O-])OC[C@H]1O[C@@H](N2C=NC3=C2N=CN=C3N)[C@H](O)[C@@H]1OP(=O)([O-])[O-]
- O2 (MNXM735438; chebi:15379), O2, charge 0, SMILES O=O
- trans-2-C18-CoA (MNXM5957; seedM:cpd16836)
- H2O2 (MNXM732620; chebi:16240), H2O2, charge 0, SMILES [H]OO[H]

The same reaction in each source database:
- ModelSEED rxn13057 (Acyl-coenzyme A oxidase; POX1_1): O2 + octadecanoyl-CoA = H2O2 + trans-2-C18-CoA
